PTK2B: innate immunity interactions
Curated in InnateDB. Organism: Homo sapiens.

LYN and PTK2B physically associate with PIK3R1 (physical association). anti bait coimmunoprecipitation, macrophage, peripheral blood, PMID 18453587